# Z-Z:*-C1a:C1a-C1a
KEGG reaction class RC02500 (atom-type changes at the reaction centre, the different atoms and the matched atoms)

Substrate-product pairs
* Dimethyl selenide / Methaneselenol

Reactions
* S-Adenosyl-L-methionine + Methaneselenol <=> S-Adenosyl-L-homocysteine + Dimethyl selenide (R09369)

Pathways
* Selenocompound metabolism (rn00450)
